Organism: Homo sapiens

Regulation collected from pathway and interaction resources:
- AR (Androgen receptor) regulates transcription of [this gene product] [HTRIdb; PMID 20610535]
- Binding partners, no direction known: EZH2 [HPRD, SPIKE; PMID 16169070]; RPN1 [HPRD, SPIKE; PMID 16169070, 16713569]

Intercellular roles and location: intracellular

Target: WSB2
Identifier: Q9NYS7
Protein name: WD repeat and SOCS box-containing protein 2